Curated chemical-gene interactions, Comparative Toxicogenomics Database
Organism: Homo sapiens

The compound results in decreased expression of protein:
- AKT1, ERBB2, RAF1 (PMID 11800023)

Compound: KF58333 (MeSH C456099)
